STATH (statherin)
Signalling relations curated in SPIKE. Organism: Homo sapiens.

Interacts with: MUC7 (Y2H) [PMID 17145710]